Protein Cys map to functional pathways based upon percent oxidation
The Cysteine Proteome. Young-Mi Go, et al. Free Radic Biol Med. ;84:227-245. PMC4457640, F3

Protein Cys map to functional pathways based upon percent oxidation. Ingenuity Pathway Analysis of most reduced protein Cys in colon carcinoma HT29 cells under steady-state non-challenged conditions showed associations with mitochondrial pathways for energy metabolism, cell growth and proliferation; cytoplasmic cytoskeletal pathways and nuclear ran-import mechanisms and RNA processing. Most oxidized protein Cys were associated with mitochondrial intermediary metabolism, cytoplasmic cell survival, Myc-mediated apoptosis and 14-3-3 signaling, and nuclear granzyme B signaling. Data from [, , , ].

Automatic matches of the figure's words to Homo sapiens gene names (unchecked): TUFM, CCT4, FASN, ALDOA, CAT, YWHAH, PPIA, OPEM, SNUPN, SRC, RAN
